Curated chemical-gene interactions, Comparative Toxicogenomics Database
Organism: Danio rerio

Interactions in context:
- ACHE protein results in increased susceptibility to the compound (PMID 16470869)

Compound: Amphetamine (MeSH D000661)
